Pathway figure: Carcinogenic signaling pathways via attachment between intratumoral bacteria and host tumor cells
Paper: Tumor-resident bacteria in gastrointestinal cancers: from regulatory mechanisms to clinical implications. Ying Zhang, et al. Cancer Biol Med. 2026 May 15;23(5). PMC13244313, F1
Text mining of the figure suggests these Homo sapiens genes: MYD88, GC, TLR4, CEACAM1, OLR1, ANXA2, CEACAM5, NOTCH1, ERBB2, SLC3A2, VDR, CTNNB1, MYC, BIRC3, CCND1, HES1

Caption: Modulation of carcinogenic signaling pathways via attachment between intratumoral bacteria and host tumor cells. This schematic summarizes selected evidence of how intratumoral bacteria directly bind to host tumor cells to activate key carcinogenic pathways in CRC, GC, and HCC. The figure is organized by cancer type and numbered sequentially to illustrate distinct bacterial–host interaction mechanisms. CRC: ① F. nucleatum attaches to human CRC cells via multiple mechanisms (A–C). A. F. nucleatum activates NF-κB through TLR4/MYD88 signaling via unknown factor. B. The surface protein, FadA, binds to E-cadherin, thus activating β-catenin pathways and inducing NF-κB expression. C. F. nucleatum can also adhere to CEACAM1 and CEACAM5 receptors via the surface adhesin, CbpF protein. Peptostreptococcus anaerobius and P. stomatis are frequently detected in CRC tumors. ② P. anaerobius activates the PI3K/AKT/NF-κB pathway by directly binding to integrin on host tumor cells via PCWBR2 protein. ③ P. stomatis binds to ERBB2 and activates the ERBB2/MEK/ERK/p90 pathway via FBA. ④ B. fragilis colonizes colorectal tumors and activates NOTCH1 signaling through direct interaction via SusD/RagB, which leads to tumor cell EMT and drug resistance. In some instances, bacterial attachment to tumor cells facilitates metabolite-mediated indirect interactions. For example, ⑤ C. maltaromaticum attaches to CRC cells and cross-feeds F. prausnitzii, resulting in VD accumulation and reduced CRC tumorigenesis. ⑥ pks+ E. coli attaches to CRC cells via FimH/FmlH and induces DNA damage through intracellular accumulation of colibactin. GC: ⑦ H. pylori attaches to gastric epithelial cells via catalase and delivers effector CagA into host cells. This process leads to activation of the β-catenin pathway, although the direct binding of CagA to β-catenin remains to be clarified. ⑧ S. anginosus interacts with the ANXA2 receptor on gastric epithelial cells and activates oncogenic MAPK signaling. This interaction results in sustained impairment of the gastric barrier, enhanced cellular proliferation, and inhibition of apoptosis. HCC: ⑨ C. mitsuokai binds host γ-catenin through the surface protein, Gtr1/RagA, to enable hepatic colonization, while the secreted metabolite, quinolinic acid, activates the PI3K/AKT pathway in HCC cells and promotes tumor progression. ANXA2, annexin A2; AKT, AKT serine/threonine kinase; CEACAM, carcinoembryonic antigen-related cell adhesion molecule; CRC, colorectal cancer; EMT, epithelial-mesenchymal transition; ERBB2, Erb-B2 receptor tyrosine kinase 2; ERK, extracellular signal-regulated kinase; FBA, fructose-1,6-bisphosphate aldolase; GC, gastric cancer; HCC, hepatocellular carcinoma; MAPK, mitogen-activated protein kinase; MEK, MAPK/ERK kinase; MYD88, myeloid differentiation primary response 88; NF-κB, nuclear factor kappa-B; NOTCH1, Notch receptor 1; p90, p90 ribosomal S6 kinase; PI3K, phosphoinositide 3-kinase; TLR4, Toll-like receptor 4; VD, vitamin D. Figure created using BioRender (www.biorender.com)
